hexylglutathione
Gallus gallus, Comparative Toxicogenomics Database, MeSH C033550

Interactions in context:
- hexylglutathione binds to and results in decreased activity of GSTM1 protein (PMID 9571047)
